Pathway figure: Update on Opium Alkaloids in Food: Exploring Their Occurrence, Effect of Culinary Processing and Advances in Analytical Methodologies
Paper: Update on Opium Alkaloids in Food: Exploring Their Occurrence, Effect of Culinary Processing and Advances in Analytical Methodologies. Gema Casado‐Hidalgo, et al. Compr Rev Food Sci Food Saf. 2025 Sep 19;24(5). PMC12447544, F2

Caption: The schematic biosynthetic pathway of major alkaloids in Papaver somniferum begins with central intermediate (S)‐reticuline leading to papaverine with two hypothetical pathways—NH (purple) and NH3 and Noscapine (green)—and a common pathway of morphine, codeine, and thebaine. 3OMT, 3‐O‐methyltransferase; 4 OMT, 4‐O‐methyltransferase; 4‐HPAA, 4‐hydroxyphenylacetaldehyde; 4‐HPPDC, 4‐HPP decarboxylase; 6OMT, 6‐O‐methyltransferase; 7OMT, 7‐O‐methyltransferase; BBE, berberine bridge enzyme; CAS, canadine synthase; CNMT, coclaurine N‐methyltransferase; CODM, codeine O‐demethylase; COR, codeinone reductase; DDC, DOPA decarboxylase; DRR, 1, 2‐dehydroreticuline reductase; DRS, 1,2‐dehydroreticuline synthase; NCS, norcoclaurine synthase; NMCH, (S)‐N‐methyl coclaurine 3‐hydroxylase; OMT, O‐methyltransferase; PPO, polyphenol oxidase; SalAT, salutaridinol 7‐O‐acetyltransferase; SalR, salutaridine reductase; SalSyn, salutaridine synthase; SMOT, (S)‐scoreline‐9‐O‐methyltransferase; T6ODM, thebaine 6‐O‐demethylase; TH, tyrosine hydroxylase; THS, thebaine synthase; TNMT, tetrahydroprotoberberine N‐methyltransferase; TPOX, tetrahydropapaverine oxidases; TyrAT, tyrosine transaminase; TyrDC, tyrosine decarboxylase. Source: Figure adapted from Vadhel et al. (2023)
